Pard6b: innate immunity interactions
Curated in InnateDB. Organism: Mus musculus.

- Complex of 3 interactors (physical association). anti bait coimmunoprecipitation, epithelial cell, PMID 12725730
- Complex of 5 interactors (physical association). anti bait coimmunoprecipitation, epithelial cell, PMID 12725730
- PRKCZ physically interacts with Pard6b (physical interaction). gst pull down, PMID 12887891